Target: CCNE1
Organism: Homo sapiens
Identifier: P24864
Protein name: G1/S-specific cyclin-E1

Regulation collected from pathway and interaction resources:
- CDK2 (Cyclin-dependent kinase 2) inhibits CCNE1 [BioGRID, CancerCellMap, Cui2007, DIP, HINT, HPRD, HPRD-phos, IntAct, KEGG, Kinexus, NetPath, NetworKIN, PhosphoPoint, PhosphoSite, SIGNOR, SPIKE, Sparser, Wang, dbPTM, iPTMnet, phosphoELM; PMID 10827081, 15004009, 17970072, 21372285, 28137908, 12144826, 19470470, 24358021, 10330164, 10359664, 11433299, 15469821, 15660127, 15735718, 15980415, 16096642, 16223725, 16431923, 17254967, 21092281, 21241890, 23853094, 25852190, 27496135, 33961781, 34110834, 35271311, 36923916, 7799941, 8560263, 8647086, 8662825, 8756624, 9632134, 9840943, 14536078, 18691976, 1388288, 15364936, 17570479, 8861947, 10477583, 10809788, 10962581, 8643455, 10500095, 10652300, 11237742, 19561641, 22558078, 17145710]
- CDKN1B (Cyclin-dependent kinase inhibitor 1B) inhibits CCNE1 [ELM, HINT, IntAct, LMPID, Lit-BM-17, SPIKE, Wang; PMID 12501191, 31831640, 7753174, 8684460, 9488039, 10393546, 11940657, 15469821, 17254966, 17254967, 19470470, 31822694, 33961781, 34591612, 8756624, 9192873, 9632134, 25241761, 12529437, 17293600, 20837141, 27175940, 8891332, 8978686, 9218599, 9311993, 9660939, 9716181, 9891079, 17145710]
- CDKN1A (Cyclin-dependent kinase inhibitor 1) inhibits CCNE1 [Cui2007, DIP, ELM, HINT, HPRD, IntAct, LMPID, Lit-BM-17, SPIKE, Wang; PMID 8242751, 11438644, 31831640, 8637717, 16765349, 30833792, 33961781, 8662825, 8756624, 9632134, 21988832, 25241761, 11477082, 12839982, 13678583, 17293600, 23443559, 8891332, 9218599, 9380407, 9472014, 9660939, 9716181, 17145710]
- FBXW7 (F-box/WD repeat-containing protein 7) inhibits (majority of sources) or activates CCNE1 [BioGRID, Cui2007, DOMINO, HINT, HPRD, IntAct, LMPID, Lit-BM-17, SIGNOR, SPIKE, Wang; PMID 15980150, 16818231, 11533444, 11565034, 14536078, 14999283, 16338364, 17434132, 19956254, 21070969, 24298052, 28850619, 31868589, 32051583, 33288957, 11565033, 35512704, 15364936, 17298674, 17646408, 18559665, 22388891, 28209614, 12824889]
- GSK3B (Glycogen synthase kinase-3 beta) inhibits (majority of sources) or activates CCNE1 [ACSN, HPRD, HPRD-phos, Kinexus, Lit-BM-17, NetworKIN, PhosphoNetworks, PhosphoPoint, PhosphoSite, SIGNOR, SPIKE, iPTMnet, phosphoELM; PMID 11124803, 11967263, 12459251, 12615961, 14536078, 14663202, 15020233, 15465828, 16039586, 16131838, 16944320, 20537194, 8524413, 8861947, 9832503, 18691976, 15364936, 17570479, 25241761, 19561641, 18319725]
- SKP2 (S-phase kinase-associated protein 2) inhibits CCNE1 [ACSN, BioGRID, HINT, HPRD, SIGNOR, Wang; PMID 11900249, 12648680, 15459660, 15703371, 16697054, 17884153, 18931676, 19270156, 19622404, 19686080, 19809470, 19847258, 11237742, 22959436, 10790373]
- BTRC (F-box/WD repeat-containing protein 1A) acts on CCNE1 [ACSN, HINT; PMID 11900249, 12648680, 15459660, 15703371, 16697054, 17884153, 18931676, 19270156, 19622404, 19686080, 19809470, 19847258, 18851830, 23453757]
- CDC25A (M-phase inducer phosphatase 1) activates CCNE1 [ACSN, HINT, HPRD, LMPID, Wang; PMID 1075565, 15279786, 17303408, 17568790, 17660363, 18073536, 18590585, 18786381, 7575488, 20530684, 8617791, 9234691]
- CUL1 (Cullin-1) activates CCNE1 [ACSN, Wang; PMID 11900249, 12648680, 15459660, 15703371, 16697054, 17884153, 18931676, 19270156, 19622404, 19686080, 19809470, 19847258]
- RBX1 (E3 ubiquitin-protein ligase RBX1) inhibits CCNE1 [ACSN, Wang; PMID 11900249, 12648680, 15459660, 15703371, 16697054, 17884153, 18931676, 19270156, 19622404, 19686080, 19809470, 19847258]
- SKP1 (S-phase kinase-associated protein 1) activates CCNE1 [ACSN, Wang; PMID 11900249, 12648680, 15459660, 15703371, 16697054, 17884153, 18931676, 19270156, 19622404, 19686080, 19809470, 19847258]
- RB1 (Retinoblastoma-associated protein) activates CCNE1 [Cui2007, HINT; PMID 10359664, 10486249, 10499802, 12676926, 8647086, 9053846, 9139732, 9190208, 9885575]
- CDK1 (Cyclin-dependent kinase 1) acts on CCNE1 [DIP, HPRD, PhosphoPoint, PhosphoSite; PMID 1833068, 1388288, 14536078, 15364936, 17218276, 17434132, 28137908]
- WEE1 (Wee1-like protein kinase) activates CCNE1 [ACSN, SPIKE; PMID 15279786, 17303408, 17660363, 18590585, 7575488, 18319725]
- PRKN (E3 ubiquitin-protein ligase parkin) inhibits (majority of sources) or activates CCNE1 [HINT, SPIKE; PMID 19946270, 24793136, 12628165, 15194120, 20418918]
- CCNH+CDK7+MNAT1 complex activates CCNE1 [SPIKE; PMID 12814430, 18319725, 7629134]
- E2F1 (Transcription factor E2F1) activates CCNE1 [ACSN, HINT, InnateDB, Wang; PMID 8618861, 18687693, 21653699]
- E2F3 (Transcription factor E2F3) activates CCNE1 [ACSN; PMID 10733529, 15014447, 8618861]
- RBL1 (Retinoblastoma-like protein 1) inhibits (majority of sources) or activates CCNE1 [CancerCellMap, Cui2007, HPRD, NetPath, SPIKE, Wang; PMID 8643455, 8230483, 18319725]
- CDK3 (Cyclin-dependent kinase 3) acts on CCNE1 [HINT, HPRD, PhosphoPoint; PMID 33961781, 11733001]
- CUL1+RBX1+SKP1 complex inhibits CCNE1 [SIGNOR; PMID 10790373, 17298674]
- E2F7 (Transcription factor E2F7) inhibits CCNE1 [ACSN, SPIKE, Wang; PMID 14633988, 18319725]
- E2F8 (Transcription factor E2F8) inhibits CCNE1 [ACSN, SPIKE; PMID 16179649, 18319725]
- GDE1 (Glycerophosphodiester phosphodiesterase 1) inhibits CCNE1 [SPIKE; PMID 19117988, 21741842]
- GSK3A (Glycogen synthase kinase-3 alpha) acts on CCNE1 [HPRD, PhosphoNetworks, PhosphoPoint, PhosphoSite, iPTMnet, phosphoELM; PMID 14536078, 8861947]
- MAPK1 (Mitogen-activated protein kinase 1) acts on CCNE1 [NetPath, NetworKIN; PMID 17570479, 10962581]
- RBL2 (Retinoblastoma-like protein 2) inhibits CCNE1 [HPRD, SPIKE; PMID 8253383, 18319725]
- UHRF2 (E3 ubiquitin-protein ligase UHRF2) inhibits CCNE1 [IntAct, Lit-BM-17, SIGNOR; PMID 21952639, 15178429]
- ATM (Serine-protein kinase ATM) acts on CCNE1 [SPIKE; PMID 17525332]
- CCND3 (G1/S-specific cyclin-D3) activates CCNE1 [SPIKE; PMID 16609025]
- CUL1+FBXW7+PRKN complex inhibits CCNE1 [SPIKE; PMID 15194120]
- CUL1+SKP1+SKP2 complex inhibits CCNE1 [SIGNOR; PMID 11533444]
- CUL3+RBX1+SKP1 complex inhibits CCNE1 [SIGNOR; PMID 24145166]
- E2F2 (Transcription factor E2F2) activates CCNE1 [ACSN; PMID 8618861]
- RHOBTB3 (Rho-related BTB domain-containing protein 3) inhibits CCNE1 [SIGNOR; PMID 24145166]
- Signalling regulators without a cited paper, each activates CCNE1: CDC34, PSMB6, TFDP1 [Cui2007, Wang]; CDC6, CREBBP, E2F5, EBNA1BP2, EP300, MYC, NMI, PKMYT1, PLK3, RHOA, STAT5A, STAT5B, TFDP2 [Wang]
- Signalling regulators without a cited paper, each inhibits CCNE1: HDAC1, PRMT5, RBBP4, WT1 [Wang]
- Signalling regulators without a cited paper, each acts on CCNE1: PRKCH [PhosphoPoint]
- E2F1 (Transcription factor E2F1) induces transcription of CCNE1 [ARACNe-GTEx, DoRothEA-A, ExTRI, GOA, KEGG, NTNU.Curated, PAZAR, RegNetwork, SIGNOR, TFactS, TRED, TRRUST, DoRothEA confidence A; PMID 10504464, 1059478, 10594784, 11526499, 12565705, 14618416, 17471231, 19564413, 20220142, 20410059, 21454377, 21653699, 22185819, 23518498, 23543735, 24335704, 7623816, 8618861, 8649818, 8668155]
- MYC (Myc proto-oncogene protein) induces transcription of CCNE1 [ExTRI, GEREDB, SIGNOR, TFactS, TRRUST, DoRothEA confidence A; PMID 11509615, 11983916, 14519204, 18802399, 20607601, 22583478, 9188852]
- TFDP1 (Transcription factor Dp-1) induces transcription of CCNE1 [ExTRI, KEGG, ReMap, SIGNOR, TRRUST, DoRothEA confidence A; PMID 10756032, 12029633, 14618416, 18687693, 24335704]
- E2F2 (Transcription factor E2F2) induces transcription of CCNE1 [ARACNe-GTEx, ExTRI, GEREDB, KEGG, NTNU.Curated, SIGNOR, DoRothEA confidence D; PMID 18355447, 19798698, 8649818]
- STAT3 (Signal transducer and activator of transcription 3) induces transcription of CCNE1 [ExTRI, GEREDB, NTNU.Curated; PMID 19010822, 19049964, 22583478]
- NR5A2 (Nuclear receptor subfamily 5 group A member 2) induces transcription of CCNE1 [ExTRI, NTNU.Curated, TRRUST, DoRothEA confidence D; PMID 15327767, 19041685]
- PROX1 (Prospero homeobox protein 1) induces transcription of CCNE1 [ExTRI, TFactS, TRRUST, DoRothEA confidence D; PMID 19210544, 21040746]
- SP1 (Transcription factor Sp1) induces transcription of CCNE1 [ExTRI, NTNU.Curated; PMID 15818598, 16516150]
- WT1 (Wilms tumor protein) represses transcription of CCNE1 [ExTRI, GEREDB, TRRUST, DoRothEA confidence D; PMID 11919196, 16698800]
- ARNT (Aryl hydrocarbon receptor nuclear translocator) represses transcription of CCNE1 [SIGNOR, TRRUST, DoRothEA confidence D; PMID 21544813]
- CBX7 (Chromobox protein homolog 7) represses transcription of CCNE1 [TRRUST; PMID 22214847]
- CIC (Protein capicua homolog) represses transcription of CCNE1 [ExTRI, NTNU.Curated; PMID 23429853]
- E2F3 (Transcription factor E2F3) induces transcription of CCNE1 [ExTRI, NTNU.Curated; PMID 14627988]
- E2F4 (Transcription factor E2F4) induces transcription of CCNE1 [ExTRI, NTNU.Curated, PAZAR, DoRothEA confidence D; PMID 10756032]
- EP300 (Histone acetyltransferase p300) induces transcription of CCNE1 [TRRUST; PMID 12414652]
- ESR2 (Estrogen receptor beta) represses transcription of CCNE1 [ExTRI, NTNU.Curated; PMID 15947116]
- EWSR1 (RNA-binding protein EWS) induces transcription of CCNE1 [ExTRI, NTNU.Curated; PMID 15818598]
- EZH2 (Histone-lysine N-methyltransferase EZH2) induces transcription of CCNE1 [TRRUST; PMID 20132185]
- FLI1 (Friend leukemia integration 1 transcription factor) induces transcription of CCNE1 [ExTRI, NTNU.Curated; PMID 15818598]
- HDAC2 (Histone deacetylase 2) represses transcription of CCNE1 [TRRUST; PMID 22214847]
- HES1 (Transcription factor HES-1) represses transcription of CCNE1 [Pavlidis2021; PMID 15467735]
- IRF1 (Interferon regulatory factor 1) represses transcription of CCNE1 [TRRUST, DoRothEA confidence D; PMID 22200613]
- KLF4 (Krueppel-like factor 4) represses transcription of CCNE1 [ExTRI, GEREDB, NTNU.Curated; PMID 15806166]
- KLF5 (Krueppel-like factor 5) induces transcription of CCNE1 [ExTRI, NTNU.Curated; PMID 22584587]
- MYCN (N-myc proto-oncogene protein) induces transcription of CCNE1 [ExTRI, NTNU.Curated; PMID 22120721]
- NANOG (Homeobox protein NANOG) induces transcription of CCNE1 [NTNU.Curated; PMID 22378194]
- NFKB1 complex represses transcription of CCNE1 [ExTRI, NTNU.Curated; PMID 20385564]
- NFKB1+NFKB2 complex represses transcription of CCNE1 [ExTRI, NTNU.Curated; PMID 20385564]
- NFKB1+REL complex represses transcription of CCNE1 [ExTRI, NTNU.Curated; PMID 20385564]
- NFKB1+RELA complex represses transcription of CCNE1 [ExTRI, NTNU.Curated; PMID 20385564]
- NFKB1+RELB complex represses transcription of CCNE1 [ExTRI, NTNU.Curated; PMID 20385564]
- NFKB2 complex represses transcription of CCNE1 [ExTRI, NTNU.Curated; PMID 20385564]
- NFKB2+REL complex represses transcription of CCNE1 [ExTRI, NTNU.Curated; PMID 20385564]
- NFKB2+RELA complex represses transcription of CCNE1 [ExTRI, NTNU.Curated; PMID 20385564]
- NFKB2+RELB complex represses transcription of CCNE1 [ExTRI, NTNU.Curated; PMID 20385564]
- NKX6-1 (Homeobox protein Nkx-6.1) induces transcription of CCNE1 [ExTRI, NTNU.Curated; PMID 24706823]
- NR2F2 (COUP transcription factor 2) induces transcription of CCNE1 [ExTRI, NTNU.Curated; PMID 19210544]
- NR4A1 (Nuclear receptor subfamily 4immunitygroup A member 1) induces transcription of CCNE1 [NTNU.Curated; PMID 24706823]
- PPARG (Peroxisome proliferator-activated receptor gamma) represses transcription of CCNE1 [TRRUST, DoRothEA confidence D; PMID 14960510]
- REL complex represses transcription of CCNE1 [ExTRI, NTNU.Curated; PMID 20385564]
- RELA (Transcription factor p65) represses transcription of CCNE1 [ExTRI, NTNU.Curated; PMID 20385564]
- RELA complex represses transcription of CCNE1 [ExTRI, NTNU.Curated; PMID 20385564]
- RELA+RELB complex represses transcription of CCNE1 [ExTRI, NTNU.Curated; PMID 20385564]
- RELB complex represses transcription of CCNE1 [ExTRI, NTNU.Curated; PMID 20385564]
- REL+RELA complex represses transcription of CCNE1 [ExTRI, NTNU.Curated; PMID 20385564]
- REL+RELB complex represses transcription of CCNE1 [ExTRI, NTNU.Curated; PMID 20385564]
- RUNX2 (Runt-related transcription factor 2) represses transcription of CCNE1 [ExTRI, NTNU.Curated; PMID 14500368]
- SATB1 (DNA-binding protein SATB1) induces transcription of CCNE1 [ExTRI, NTNU.Curated; PMID 23686316]
- SOX2 (Transcription factor SOX-2) induces transcription of CCNE1 [Pavlidis2021; PMID 22469032]
- STOX1 (Storkhead-box protein 1) induces transcription of CCNE1 [GOA; PMID 22253775]
- TCF19 (Transcription factor 19) represses transcription of CCNE1 [TRRUST; PMID 15051733]
- TP73 (Tumor protein p73) induces transcription of CCNE1 [ExTRI, NTNU.Curated; PMID 11526499]
- ZHX2 (Zinc fingers and homeoboxes protein 2) represses transcription of CCNE1 [ExTRI, TRRUST, DoRothEA confidence D; PMID 22406477]
- Transcription factors without a cited paper, each regulates transcription of CCNE1: CEBPA [PAZAR, RegNetwork, TRED, DoRothEA confidence A]
- hsa-miR-16 targets the mRNA of CCNE1 [miR2Disease, miRTarBase, miRecords; PMID 18701644, 19250063, 19591824, 23083510, 25830480, 26397135, 19944013]
- hsa-miR-15a-5p targets the mRNA of CCNE1 [miR2Disease, miRTarBase; PMID 19117988, 19549910, 19591824, 23900351, 26397135]
- hsa-miR-424-5p targets the mRNA of CCNE1 [miRTarBase; PMID 18701644, 19956200, 21179471]
- hsa-miR-15b targets the mRNA of CCNE1 [miR2Disease, miRTarBase, miRecords; PMID 18794849, 19135980]
- hsa-miR-195-5p targets the mRNA of CCNE1 [miRTarBase; PMID 23383003, 23544130]
- hsa-miR-497 targets the mRNA of CCNE1 [miRTarBase; PMID 23544130, 24112607]
- hsa-miR-503 targets the mRNA of CCNE1 [miRTarBase, miRecords; PMID 19956200, 21220732]
- hsa-miR-7-5p targets the mRNA of CCNE1 [miRTarBase; PMID 24370822, 27391479]
- hsa-miR-103a-3p targets the mRNA of CCNE1 [miRTarBase; PMID 20886090]
- hsa-miR-107 targets the mRNA of CCNE1 [miRecords; PMID 19688090]
- hsa-miR-151;hsa-miR-151-3p targets the mRNA of CCNE1 [miRTarBase; PMID 23416081]
- hsa-miR-16-1* targets the mRNA of CCNE1 [miRTarBase; PMID 19944013]
- hsa-miR-185 targets the mRNA of CCNE1 [miRecords; PMID 19688090]
- hsa-miR-26a-5p targets the mRNA of CCNE1 [miRTarBase; PMID 22210897]
- hsa-miR-26b-5p targets the mRNA of CCNE1 [miRTarBase; PMID 22210897]
- hsa-miR-29b targets the mRNA of CCNE1 [miRTarBase; PMID 33679655]
- Small molecules without a cited paper, each acts on CCNE1: 104741, 5330286 [CancerDrugsDB]
- Phosphorylation at Ser73 by GSK3B [KEA, PhosphoSite; PMID 14536078]
- Phosphorylation at Thr77 by GSK3B [HPRD, KEA, PhosphoSite, SIGNOR, phosphoELM; PMID 14536078]
- Phosphorylation at Thr380 by CDK2 [KEA; PMID 14536078, 8861947]; GSK3A [KEA; PMID 14536078, 8861947]; GSK3B [KEA; PMID 14536078, 8861947]
- Phosphorylation at Ser384 by CDK2 [KEA; PMID 14536078]
- Phosphorylation at Ser387 by CDK2 [HPRD, KEA, PhosphoSite, SIGNOR, phosphoELM; PMID 15364936, 19561641]
- Phosphorylation at Thr395 by CDK2 [HPRD, KEA, PhosphoSite, SIGNOR, phosphoELM; PMID 14536078, 15364936, 17570479, 8861947, 19561641]; GSK3B [HPRD, KEA, PhosphoNetworks, PhosphoSite, SIGNOR, phosphoELM; PMID 14536078, 18691976, 8861947, 15364936, 17570479]; GSK3A [HPRD, KEA, PhosphoNetworks, PhosphoSite, phosphoELM; PMID 14536078, 8861947]
- Phosphorylation at Ser399 by CDK2 [HPRD, KEA, PhosphoSite, SIGNOR, Sparser, dbPTM, phosphoELM; PMID 14536078, 18691976, 15364936, 22558078]; CDK1 [PhosphoSite]
- Binding partners, no direction known: AR [CancerCellMap, HPRD, NetPath, SPIKE, Wang; PMID 10953010, 16713569]; CCNE1 [HINT, NetPath; PMID 23853094, 10477583, 10962581, 8643455]; CUL3 [HPRD, Lit-BM-17; PMID 10500095, 17192413, 27477274]; H1-5 [BioGRID, HINT; PMID 19318554, 15514162, 15670215, 8662825]; MRE11 [HPRD, SPIKE; PMID 12607005, 17145710]; NBN [HPRD, SPIKE; PMID 12607005, 17145710]; NPAT [BioGRID, LMPID; PMID 15555599, 10995387]; PCNA [Cui2007, Wang]; PIN1 [HPRD, SPIKE; PMID 16223725, 17145710]; SMARCA4 [BioGRID, HPRD; PMID 11085541, 9891079]; UBB [Cui2007, Wang]

Intercellular roles and location: intracellular, transmembrane
NetPath pathways: Advanced glycation end-products (AGE/RAGE); Androgen receptor (AR); B cell receptor (BCR); Fibroblast growth factor-1 (FGF1); Interleukin-2 (IL-2); Thyroid-stimulating hormone (TSH); Transforming growth factor beta (TGF-beta) receptor